MNXR149039: R04923

Reaction: Diacylglyceryl-2-aminoethylphosphonate = Diacylglyceryl-2-trimethylaminoethylphosphonate
Not balanced or not checked.
Compounds:
- Diacylglyceryl-2-aminoethylphosphonate (MNXM741460; seedM:cpd12746), C7H12NO7P*2, charge 0, SMILES [*]C(=O)OCC(COP(=O)([O-])CC[NH3+])OC([*])=O
- Diacylglyceryl-2-trimethylaminoethylphosphonate (MNXM741462; seedM:cpd12747), C10H18NO7P*2, charge 0, SMILES [*]C(=O)OCC(COP(=O)([O-])CC[N+](C)(C)C)OC([*])=O

The same reaction in each source database:
- ModelSEED rxn06813 (R04923): Diacylglyceryl-2-aminoethylphosphonate = Diacylglyceryl-2-trimethylaminoethylphosphonate
